A human disease entry

[Genes]
  ACAD9 (acyl-CoA dehydrogenase family member 9)

This disease is Acyl-CoA dehydrogenase 9 deficiency.
KEGG disease H02085
Category: Inherited metabolic disorder

Acyl-CoA dehydrogenase 9 (ACAD9) deficiency is one of the mitochondrial fatty-acid oxidation disorders that has recently been described. ACAD9 is a mitochondrial protein involved in oxidative phosphorylation complex I biogenesis. This protein also exhibits acyl-CoA dehydrogenase activity. Patients have been reported to suffer from primarily heart, muscle, liver, and nervous system disorders.

[Parent group]
  Disorders of mitochondrial fatty-acid oxidation
  Secondary hyperammonemia
  Mitochondrial disease

[Classification]
  Human diseases in ICD-11 classification > 05 Endocrine, nutritional or metabolic diseases > Metabolic disorders > Inborn errors of metabolism > 5C52  Inborn errors of lipid metabolism

[Cross-references]
  ICD-11: 5C52.01
  OMIM: 611126

[References]
  Dewulf JP et al. Evidence of a wide spectrum of cardiac involvement due to ACAD9 mutations: Report on nine patients. Mol Genet Metab 118:185-9 (2016) doi:10.1016/j.ymgme.2016.05.005
  He M et al. A new genetic disorder in mitochondrial fatty acid beta-oxidation: ACAD9 deficiency. Am J Hum Genet 81:87-103 (2007) doi:10.1086/519219
  Kompare M and Rizzo WB. Mitochondrial fatty-acid oxidation disorders. Semin Pediatr Neurol 15:140-9 (2008) doi:10.1016/j.spen.2008.05.008
